yhcYZ-yhdA
Bacillus subtilis 168, DBTBS 4.1

Genes
Genes Synonyms Direction Genome position Function COG ID
yhcY
+ 1008668..1009807 COG4585T
yhcZ
+ 1009804..1010448 COG2197TK
yhdA
+ 1010445..1010969 COG0431R

Operon evidence: search in progress
Reference: Jordan S, et al. (2006)

Promoters

Binding factor Regulation Location Absolute position Binding seq.(cis-element) Experimental evidence
SigA Promoter -50:+10 1008592..1008651 CATCCTACAAGTGAAGCAATGAAATACAAAAAACTGGTATAATCTTAAATACAAGATCAA Jordan S, et al. (2006): PE
YvqC Positive -80:-51 1008562..1008591 TTTTTCTCATCCAAAAGTCTGAAAGAAAAT Jordan S, et al. (2006): DP, PE, RG, SDM
Kobayashi K, et al. (2001): AR

Terminator

Terminator sequence Absolute position Position from stop codon Free energy [kcal/mol] Downstream of
AAAAGCAGGAAATCCCGGCGTCTAAACGCCGGGATTTGTTTATGTGAGA
            >>>>>>>>>    <<<<<<<<<
1010957..1010978
-12..9
-19.6
yhdA
